Organism: Kalopanax septemlobus (Castor aralia) (Acanthopanax septemlobus)

Member: Beta-amyrin synthase 1, gene BAS1, UniProt A0A0S2IHL6, EC 5.4.99.39
  (S)-2,3-epoxysqualene => beta-amyrin [RHEA:31007] PMID:29186583
  Evidence for the pathway: curator inference

Pathway: terpenoid biosynthesis (secondary metabolite biosynthesis) in Kalopanax septemlobus (Castor aralia) (Acanthopanax septemlobus).
